MNXR203976: reaction in the MetaNetX namespace

Reaction: CO2 + 3-oxo-cis-dodec-5-enoyl-[acyl-carrier protein] + acyl carrier protein = cis-dec-3-enoyl-[acyl-carrier protein] (n-C10:1) + Malonyl-[acyl-carrier protein]
Not balanced or not checked.

The same reaction in each source database:
- VMH 3OAS121: h + Malonyl-[acyl-carrier protein] + cis-dec-3-enoyl-[acyl-carrier protein] (n-C10:1) => Carbon dioxide + acyl carrier protein + 3-oxo-cis-dodec-5-enoyl-[acyl-carrier protein]
